MNXR122886: 3-amino-5-hydroxybenzoate--[acyl-carrier protein] ligase

Reaction: O-[S-(3-hydroxy-5-benzoyl)pantetheine-4'-phosphoryl]serine residue + diphosphate + AMP = an ansamycin polyketide synthase + ATP + 3-amino-5-hydroxybenzoate
Mass and charge balanced.
Compounds:
- O-[S-(3-hydroxy-5-benzoyl)pantetheine-4'-phosphoryl]serine residue (MNXM10688; chebi:144967), C21H30N4O10PS*2, charge -1, SMILES [*]N[C@@H](COP(=O)([O-])OCC(C)(C)[C@@H](O)C(=O)NCCC(=O)NCCSC(=O)C1=CC(O)=CC(N)=C1)C([*])=O
- diphosphate (MNXM11; chebi:33019), HO7P2, charge -3, SMILES [H]OP(=O)([O-])OP(=O)([O-])[O-]
- AMP (MNXM728294; chebi:456215), C10H12N5O7P, charge -2, SMILES NC1=NC=NC2=C1N=CN2[C@@H]1O[C@H](COP(=O)([O-])[O-])[C@@H](O)[C@H]1O
- an ansamycin polyketide synthase (MNXM1089671; metacycM:Ansamycin-PKS-ACP-Domain), C14H25N3O8PS*2, charge -1, SMILES [*]N[C@@H](COP(=O)([O-])OCC(C)(C)[C@@H](O)C(=O)NCCC(=O)NCCS)C([*])=O
- ATP (MNXM3; chebi:30616), C10H12N5O13P3, charge -4, SMILES NC1=NC=NC2=C1N=CN2[C@@H]1O[C@H](COP(=O)([O-])OP(=O)([O-])OP(=O)([O-])[O-])[C@@H](O)[C@H]1O
- 3-amino-5-hydroxybenzoate (MNXM6786; chebi:71959), C7H6NO3, charge -1, SMILES NC1=CC(O)=CC(C(=O)[O-])=C1
EC numbers: 6.2.1.74 (3-amino-5-hydroxybenzoate--[acyl-carrier protein] ligase)

The same reaction in each source database:
- MetaCyc RXN-9593: 3-amino-5-hydroxybenzoate + ATP + an ansamycin polyketide synthase => 3-amino-5-hydroxybenzoyl-[ansamycin polyketide synthase] + AMP + diphosphate
